Nagpa (MGI:MGI:1351598)
GO-CAM causal activity model. Organism: Mus musculus.

Annotated activities:
- Nagpa acts causally upstream of or within secretion of lysosomal enzymes [mutant phenotype: PMID 19710420]